Gene Expression, Oxidative Stress, and Senescence of Primary Coronary Endothelial Cells Exposed to Postprandial Serum of Healthy Adult and Elderly Volunteers after Oven-Cooked Meat Meals.
Gene Expression, Oxidative Stress, and Senescence of Primary Coronary Endothelial Cells Exposed to Postprandial Serum of Healthy Adult and Elderly Volunteers after Oven-Cooked Meat Meals. Costarelli Laura, et al. Mediators Inflamm. 2017;2017:3868545. PMC5742900, F3

Aromatic hydrocarbon pathway and related significant changes observed in response to postprandial serum (red: strongly upregulated compared to fasting serum; orange: mildly upregulated compared to fasting serum; green: downregulated compared to fasting serum).

Candidate Homo sapiens genes, from OCR of the figure and alias matching: DIO1, IDE, AHR
Candidate Mus musculus genes, from OCR of the figure and alias matching: Dio1, Eh, Ide, ba, Ahr
